Organism: Pseudomonas aeruginosa PAO1
Location: Unknown
General function: cell adhesion

Gene Ontology:
Component: pilus
Process: cell adhesion

Protein: fimbrial subunit CupB6 probable fimbrial protein (cupB6, PA4081)